Factor Xa beyond coagulation
Roles of factor Xa beyond coagulation. Wolfram Ruf. J Thromb Thrombolysis. 2021;52(2):391-396. PMC8550604, F1

Assembly of FXa with the TF-FVIIa complex and functions of nascent product related to coagulation and cell signaling. FX interacts with an extended interface created by exosites on TF and FVIIa, but does not dock into the activate site of FVIIa (shown in blue). This stable complex assembly allows for cleavage of the activation peptide bond in zymogen FX, but also for thethering of the nascent product FXa which is involved in regulation of TF function by TFPI, the activation of FVIII in the antihemophilic pathway and cell signaling through PARs. Details of the assembly interaction and active sites can be found in reference []

Text mining of the figure suggests these Homo sapiens genes: TF, GLA, TFPI
